Possible Homo sapiens genes, matched automatically to the figure's text: TLR4, TRAF3, MYD88, IRAK4, IRAK2, IRAK1, TANK, TRAF6, TAB2, TAB3, TBK1, IRF3, MAL

Caption: Principles in TLR signaling. TLR4 activates both the MyD88-dependent and MyD88-independent, TRIF-dependent pathways. The MyD88-dependent pathway is responsible for early-phase NF-κB and MAPK activation, which control the induction of proinflammatory cytokines. The MyD88-independent, TRIF-dependent pathway activates IRF3, which is required for the induction of IFN-β- and IFN-inducible genes. In addition, this pathway mediates late-phase NF-κB as well as MAPK activation, also contributing to inflammatory responses.
Paper: Pathogen Recognition and Inflammatory Signaling in Innate Immune Defenses. Trine H. Mogensen. Clin Microbiol Rev. 2009 Apr;22(2):240-273. PMC2668232, F5
Pathway figure: Principles in TLR signaling
